Reaction: UDP (MNXM1102128) + H(+) (MNXM1) + Archaeal dolichyl N-acetyl-alpha-D-glucosaminyl phosphate (MNXM729125) = UDP-N-acetyl-alpha-D-glucosamine (MNXM1104529) + Archaeal dolichyl phosphate (MNXM167079)
Mass and charge balanced.
Compounds:
- UDP (MNXM1102128; chebi:58223), C9H11N2O12P2, charge -3, SMILES O=C1C=CN([C@@H]2O[C@H](COP(=O)([O-])OP(=O)([O-])[O-])[C@@H](O)[C@H]2O)C(=O)N1
- H(+) (MNXM1; mnx:PROTON), H, charge 1, SMILES [H+]
- Archaeal dolichyl N-acetyl-alpha-D-glucosaminyl phosphate (MNXM729125; keggC:C04678), C33H60NO9P, charge 0, SMILES CC(=O)N[C@H]1[C@@H](OP(=O)(O)OCC[C@@H](C)CC/C=C(/C)CC/C=C(\C)CC/C=C(\C)CCCC(C)C)O[C@H](CO)[C@@H](O)[C@@H]1O
- UDP-N-acetyl-alpha-D-glucosamine (MNXM1104529; chebi:57705), C17H25N3O17P2, charge -2, SMILES CC(=O)N[C@H]1[C@@H](OP(=O)([O-])OP(=O)([O-])OC[C@H]2O[C@@H](N3C=CC(=O)NC3=O)[C@H](O)[C@@H]2O)O[C@H](CO)[C@@H](O)[C@@H]1O
- Archaeal dolichyl phosphate (MNXM167079; keggC:C21212), C25H47O4P, charge 0, SMILES C/C(=C/CC[C@H](C)CCOP(=O)(O)O)CC/C=C(\C)CC/C=C(\C)CCCC(C)C

The same reaction in each source database:
- KEGG: UDP-N-acetyl-alpha-D-glucosamine + Archaeal dolichyl phosphate <=> UDP + Archaeal dolichyl N-acetyl-alpha-D-glucosaminyl phosphate

Names: UDP-N-acetyl-D-glucosamine:dolichyl-phosphate alpha-N-acetyl-D-glucosaminyltransferase; UDP-N-acetylglucosamine--dolichyl-phosphate N-acetylglucosaminyltransferase
EC numbers: 2.4.1.153 (UDP-N-acetylglucosamine--dolichyl-phosphate N-acetylglucosaminyltransferase)
Source identifiers: KEGG R01008
MetaNetX MNXR106787
